(2-{[2,3-bis(octadecanoyloxy)propyl phosphonato]oxy}ethyl)trimethylazanium (cpd27338) in ModelSEED biochemistry

formula C44H88NO8P, charge 0, mass 789.0; SMILES CCCCCCCCCCCCCCCCCC(=O)OC[C@H](COP(=O)([O-])OCC[N+](C)(C)C)OC(=O)CCCCCCCCCCCCCCCCC; InChIKey NRJAVPSFFCBXDT-HUESYALOSA-N

Synonyms: (2R)-2,3-bis(octadecanoyloxy)propyl 2-(trimethylazaniumyl)ethyl phosphate; 1,2-Distearoyl-sn-3-phosphacholine; 1,2-dioctadecanoyl-sn-glycero-3-phosphocholine; 1,2-distearoyl-sn-glycero-3-phosphocholine; Distearoyl phosphatidylcholine; GPC(18:0/18:0); GPCho(18:0/18:0); PC (18:0)2

MetaCyc L-1-LECITHIN; ChEBI 83718

Formed in:
- H2O [inside] + ATP [inside] + (2-{[2,3-bis(octadecanoyloxy)propyl phosphonato]oxy}ethyl)trimethylazanium [inside] => ADP [inside] + Phosphate [inside] + H+ [inside] + (2-{[2,3-bis(octadecanoyloxy)propyl phosphonato]oxy}ethyl)trimethylazanium [outside] (rxn18353, EC 3.6.3.1)
Consumed in:
- 1-Palmitoylglycerophosphocholine + (2-{[2,3-bis(octadecanoyloxy)propyl phosphonato]oxy}ethyl)trimethylazanium <=> 1-18:0-lysoPC + 1-hexadecanoyl-2-octadecanoyl-sn-glycero-3-phosphocholine (rxn51800)